sulfated curacin intermediate-[CurM pks] (cpd48577) in ModelSEED biochemistry

formula C38H60N4O14PR2S3, charge -1; SMILES *[NH2+][C@@H](COP(=O)([O-])OCC(C)(C)[C@@H](O)C(=O)NCCC(=O)NCCSC(=O)CC(CC(CC/C(C)=C/C=C/CC/C=C\[C@@H]1CSC([C@@H]2C[C@@H]2C)=N1)OC)OS(=O)(=O)[O-])C(*)=O

MetaCyc Acyl-SO4-CurM

Formed in:
- 3-phosphoadenylylsulfate + curacin intermediate-[CurM pks] <=> Adenosine 3-5-bisphosphate + H+ + sulfated curacin intermediate-[CurM pks] (rxn57756)
Consumed in:
- H2O + sulfated curacin intermediate-[CurM pks] <=> CO2 + Sulfate + H+ + Curacin A + a holo acp domain within [CurM pks] (rxn57474)